MNXR162844: Triacylglycerol acylhydrolase (16:1(9Z)/16:0/20:5(5Z,8Z,11Z,14Z,17Z))

Reaction: 1,2-Diacyl-sn-glycerol(16:1(9Z)/16:0) + (5Z,8Z,11Z,14Z,17Z)-eicosapentaenoate = Triacylglycerol (16:1(9Z)/16:0/20:5(5Z,8Z,11Z,14Z,17Z)) + H2O
Not balanced or not checked.
Compounds:
- 1,2-Diacyl-sn-glycerol(16:1(9Z)/16:0) (MNXM1091520; biggM:12dgr1619Z160)
- (5Z,8Z,11Z,14Z,17Z)-eicosapentaenoate (MNXM727959; chebi:58562), C20H29O2, charge -1, SMILES CC/C=C\C/C=C\C/C=C\C/C=C\C/C=C\CCCC(=O)[O-]
- Triacylglycerol (16:1(9Z)/16:0/20:5(5Z,8Z,11Z,14Z,17Z)) (MNXM1094193; biggM:tag1619Z160205n3)
- H2O (WATER; mnx:WATER), H2O, charge 0, SMILES [H]O[H]

The same reaction in each source database:
- BiGG TAGAH_HDE_PALM_EPA_c (Triacylglycerol acylhydrolase (16:1(9Z)/16:0/20:5(5Z,8Z,11Z,14Z,17Z))): H+ + Timnodonic acid C20:5, n-3 + 1,2-Diacyl-sn-glycerol(16:1(9Z)/16:0) = H2O H2O + Triacylglycerol (16:1(9Z)/16:0/20:5(5Z,8Z,11Z,14Z,17Z))
